Organism: Brucella ovis (strain ATCC 25840 / 63/290 / NCTC 10512)

Member: Thiazole synthase, gene thiG (BOV_0206), UniProt A5VNE4, EC 2.8.1.10
  [ThiS sulfur-carrier protein]-C-terminal-Gly-aminoethanethioate + 2-iminoacetate + 1-deoxy-D-xylulose 5-phosphate = [ThiS sulfur-carrier protein]-C-terminal Gly-Gly + 2-[(2R,5Z)-2-carboxy-4-methylthiazol-5(2H)-ylidene]ethyl phosphate + 2 H2O + H(+) [RHEA:26297]
  Location: Cytoplasm
  Evidence for the pathway: by sequence model

Pathway: thiamine diphosphate biosynthesis (cofactor biosynthesis) in Brucella ovis (strain ATCC 25840 / 63/290 / NCTC 10512).
